(2R,3R)-3-methylglutamyl-5-semialdehyde-N6-lysine (cpd24177) in ModelSEED biochemistry

formula C12H24N3O4, charge 1, mass 273.0; SMILES C[C@H](CC=O)[C@@H]([NH3+])C(=O)NCCCC[C@H]([NH3+])C(=O)[O-]; InChIKey OCTWUEBQDSGHFM-KXUCPTDWSA-O

Synonyms: (3R)-3-methyl-D-glutamyl-semialdehyde-Nepsilon-L-lysine

KEGG C20279; MetaCyc CPD-14098

Formed in:
- Acceptor + (2R,3R)-3-methylornithinyl-N6-lysine <=> NH3 + (2R,3R)-3-methylglutamyl-5-semialdehyde-N6-lysine + Donor-H2 (rxn23370)
- H2O + NAD + (2R,3R)-3-methylornithinyl-N6-lysine <=> NADH + NH3 + H+ + (2R,3R)-3-methylglutamyl-5-semialdehyde-N6-lysine (rxn39967)
Consumed in:
- (2R,3R)-3-methylglutamyl-5-semialdehyde-N6-lysine <=> H2O + H+ + Pyrrolysine (rxn23371)